Caption: The main peripheral and neural centers involved in autonomic cardiovascular regulation. (A) Sympathetic baroreflex arm: sensory neurons in the periphery transmit baroreceptor information via a glutamatergic synapse to the nucleus tractus solitaries (NTS) in the medulla. NTS neurons project to and excite neurons in the caudal ventrolateral medulla (CVLM). CVLM neurons in turn project and inhibit (via a GABAergic synapse) presympathetic neurons in the rostral ventrolateral medulla (RVLM). Spinally projecting presympathetic RVLM neurons make direct connections with sympathetic preganglionic neurons in the intermediolateral (IML) spinal column, which projects sympathetic outflow to effector organs. (B) Parasympathetic control of heart rate: NTS neurons receive baroreceptor and chemoreceptor information and relay via a glutamatergic pathway to the nucleus ambiguous (NA). Cardioinhibitory neurons in NA then project to the heart via the vagus nerve, which mediates its effect via muscarinic receptors in the heart. Adapted from Pilowsky and Goodchild (). GABA, gamma-Aminobutyric acid; SA, sinoatrial; AV, atrioventricular.
Paper: The Role of Inhibitory G Proteins and Regulators of G Protein Signaling in the in vivo Control of Heart Rate and Predisposition to Cardiac Arrhythmias. Richard Ang, et al. Front Physiol. 2012;3:96. PMC3390690, F2
Pathway figure: The main peripheral and neural centers involved in autonomic cardiovascular regulation
